A biochemical reaction

## Equation
Primary alcohol + Acceptor <=> Aldehyde + Reduced acceptor

## Compounds
Acceptor (C00028)
Reduced acceptor (C00030)
Aldehyde (C00071, CHOR)
Primary alcohol (C00226, CH3OR)

## Substrate-product pairs
Aldehyde / Primary alcohol (RC00050)

## Pathways
Fatty acid degradation (map00071)

Name of this reaction: primary alcohol:acceptor oxidoreductase
KEGG reaction R00639

## Enzymes
alkan-1-ol dehydrogenase (acceptor) (EC 1.1.99.20)

## Comment
general reaction

## Cross-references
RHEA: 14688
